(4Z,7Z,10Z,13Z,16Z,19Z)-docosahexaenoate + AH2 + O2 = 13-hydroxy-(4Z,7Z,10Z,14E,16Z,19Z)-docosahexaenoate + A + H2O
Rhea reaction RHEA:48820

Left side:
- (4Z,7Z,10Z,13Z,16Z,19Z)-docosahexaenoate: CHEBI:77016; formula C22H31O2, charge -1; SMILES CC/C=C\C/C=C\C/C=C\C/C=C\C/C=C\C/C=C\CCC(=O)[O-]
- AH2 [hydrogen donor]: CHEBI:17499; formula H2R, charge 0; SMILES [H]*[H]
- O2 [dioxygen]: CHEBI:15379; formula O2, charge 0; SMILES O=O
Right side:
- 13-hydroxy-(4Z,7Z,10Z,14E,16Z,19Z)-docosahexaenoate [(4Z,7Z,10Z,14E,16Z,19Z)-13-hydroxydocosahexaenoate]: CHEBI:90815; formula C22H31O3, charge -1; SMILES CC/C=C\C/C=C\C=C\C(O)C/C=C\C/C=C\C/C=C\CCC(=O)[O-]
- A [hydrogen acceptor]: CHEBI:13193; formula R, charge 0; SMILES *
- H2O [water]: CHEBI:15377; formula H2O, charge 0; SMILES O
Reaction SMILES (left to right): CC/C=C\C/C=C\C/C=C\C/C=C\C/C=C\C/C=C\CCC(=O)[O-].[H]*[H].O=O>>CC/C=C\C/C=C\C=C\C(O)C/C=C\C/C=C\C/C=C\CCC(=O)[O-].*.[H]O[H]
Status: approved, chemically balanced.
Cross-references: Reactome R-HSA-9027532.3

Enzymes curated in Swiss-Prot (9 proteins, 9 organisms):
- Homo sapiens (Human): PTGS2, Prostaglandin G/H synthase 2 (P35354; physiological direction left-to-right; experimental; PMID:12391014)
- Bos taurus (Bovine): PTGS2, Prostaglandin G/H synthase 2 (O62698; physiological direction left-to-right; by similarity)
- Cavia porcellus (Guinea pig): PTGS2, Prostaglandin G/H synthase 2 (P70682; physiological direction left-to-right; by similarity)
- Equus caballus (Horse): PTGS2, Prostaglandin G/H synthase 2 (O19183; physiological direction left-to-right; by similarity)
- Mus musculus (Mouse): Ptgs2, Prostaglandin G/H synthase 2 (Q05769; physiological direction left-to-right; by similarity)
- Neogale vison (American mink) (Mustela vison): PTGS2, Prostaglandin G/H synthase 2 (O62725; physiological direction left-to-right; by similarity)
- Oryctolagus cuniculus (Rabbit): PTGS2, Prostaglandin G/H synthase 2 (O02768; physiological direction left-to-right; by similarity)
- Ovis aries (Sheep): PTGS2, Prostaglandin G/H synthase 2 (P79208; physiological direction left-to-right; by similarity)
- Rattus norvegicus (Rat): Ptgs2, Prostaglandin G/H synthase 2 (P35355; physiological direction left-to-right; by similarity)

Literature: PMID:12391014
